Organism: Bifidobacterium longum subsp. infantis (strain ATCC 15697 / DSM 20088 / JCM 1222 / NCTC 11817 / S12)

Sub-pathway: L-glutamate 5-semialdehyde from L-glutamate
Step 1 of 2: Glutamate 5-kinase, gene proB (Blon_2298), UniProt B7GNK0, EC 2.7.2.11
  L-glutamate + ATP = L-glutamyl 5-phosphate + ADP [RHEA:14877]
  Location: Cytoplasm
  Function: Catalyzes the transfer of a phosphate group to glutamate to form L-glutamate 5-phosphate.
  Evidence for the pathway: by sequence model
Step 2 of 2: Gamma-glutamyl phosphate reductase, gene proA (Blon_1846), UniProt B7GTL2, EC 1.2.1.41
  L-glutamate 5-semialdehyde + phosphate + NADP(+) = L-glutamyl 5-phosphate + NADPH + H(+) [RHEA:19541]
  Location: Cytoplasm
  Evidence for the pathway: by sequence model

Pathway: L-proline biosynthesis (amino-acid biosynthesis) in Bifidobacterium longum subsp. infantis (strain ATCC 15697 / DSM 20088 / JCM 1222 / NCTC 11817 / S12).
